MNXR160057: Short O-antigen polysaccharide consisting of 15 repeat units group O:59 to lipopolysaccharide ligase

Reaction: Periplasmic lipopolysaccharide group O:59 with a short O antigen polysaccharide (MNXM1092176) + undecaprenyl diphosphate (MNXM1364680) = Periplasmic O antigen group O:59 polysaccharide with a short chain length (15 repeat units) (MNXM1092384) + Core oligosaccharide lipid A (MNXM47647)
Not balanced or not checked.

The same reaction in each source database:
- BiGG OA59LST (Short O-antigen polysaccharide consisting of 15 repeat units group O:59 to lipopolysaccharide ligase): H+ + Undecaprenyl diphosphate + Periplasmic lipopolysaccharide group O:59 with a short O antigen polysaccharide = Core oligosaccharide lipid A + Periplasmic O antigen group O:59 polysaccharide with a short chain length (15 repeat units)
